MNXR156650: R 3 hydroxyoctanoic acid exchange

Reaction: 3 hydroxyoctanoic acid (MNXM1092450) [side 1] = 3 hydroxyoctanoic acid (MNXM1092450) [side 2]
Mass and charge balanced. Transport between compartments.
Compounds:
- 3 hydroxyoctanoic acid (MNXM1092450; biggM:R_3hocta)

The same reaction in each source database:
- BiGG EX_R_3hocta_e (R 3 hydroxyoctanoic acid exchange): 3 hydroxyoctanoic acid [model boundary] = 3 hydroxyoctanoic acid [extracellular]
- BiGG RHA80tex (R 3 Hydroxy acid transport diffusion C80 extracellular to periplasm): 3 hydroxyoctanoic acid [extracellular] = 3 hydroxyoctanoic acid [periplasm]
- BiGG RHA80tpp (R 3 Hydroxy acid transport diffusion C80 periplasm): 3 hydroxyoctanoic acid [cytosol] = 3 hydroxyoctanoic acid [periplasm]
